Pathway figure: Screening of N
Paper: The Full-Size ABCG Transporters Nb-ABCG1 and Nb-ABCG2 Function in Pre- and Postinvasion Defense against Phytophthora infestans in Nicotiana benthamiana. Yusuke Shibata, et al. Plant Cell. 2016 May;28(5):1163-1181. PMC4904666, F2

Caption: Screening of N. benthamiana Genes Required for the Resistance to P. infestans.ID numbers of -induced N. benthamiana lines with reduced resistance to P. infestans (green letters) shown in (B) to (D) indicate the downregulated genes in these lines.(A) An example of gene-silenced N. benthamiana inoculated with P. infestans. Silenced line A2-189 showed reduced resistance to P. infestans compared with TRV-infected control plant. Photographs were taken 9 d after inoculation.(B) Domain structure of ABC-transporter Nb-ABCG1. TMD, transmembrane domain; NBD, nucleotide binding domain. See Supplemental Figure 1 for details of domains.(C) Ethylene biosynthetic pathway.(D) pathway and capsidiol biosynthetic pathway.
